SynGO synapse annotation of Tenm3
Organism: Mus musculus
Type: Gene Ontology causal activity model
Rationale: "Synaptic Tenm3 nanoclusters were separated by ~20-30 nm from both Bassoon and Homer1 macroclusters, suggesting that the Tenm3 nanoclusters are localized in the synaptic cleft (Fig. 2g, h, Supplementary Fig. 2c, f-h)." "The STORM results demonstrate that Tenm3 is an intrinsic component of nearly all synaptic junctions in the proximal CA1 region and distal subiculum. However, Tenm3 is not exclusively localized to synapses, but appears to be also present outside of synapses, similar to neurexins that also form presynaptic nanoclusters." "Our results show that Tenm3 protein is localized to the synaptic cleft, where it forms nanoclusters in presynaptic active zones. Moreover, our data document that pre- but not postsynaptic deletions of Tenm3 and Tenm4 produce robust impairments in synaptic connectivity. Thus Tenm3 and Tenm4 function in brain as presynaptic adhesion molecules that are essential for the formation and/or maintenance of at least a subset of excitatory synapses by binding to postsynaptic non-teneurin ligands since postsynaptic teneurins are not required." "integral component of ... membrane" term was selected based on protein's known transmembrane topology.. Experimental description: "Mice were infected with AAVs at P0 and analyzed at P13" "25 um thick hippocampal sections were collected as described and labeled with mouse anti-Bassoon (Abcam # 82958;1:250), mouse anti-Homer1 (Synaptic Systems # 160011; 1:250), rabbit anti-Teneurin3 IC29 (1:1,000) primary antibodies and secondary antibodies conjugated to Alexa647 (Thermo Fisher 1:2000) or CF568 (Biotium 1:2,000)."

Annotated activities:
1. activity of Tenm3 [immunodetection assay, super-resolution microscopy: PMID 35484136]
   occurs in: presynaptic active zone membrane (part of glutamatergic synapse (part of hippocampal formation)) [PMID 35484136]

Gene products: Tenm3